MNXR130968: 3(or 17)beta-hydroxysteroid dehydrogenase

Reaction: 2 NADH + diacetyl + 2 H(+) = butane-2,3-diol + 2 NAD(+)
Mass and charge balanced.
Compounds:
- NADH (MNXM10; chebi:57945), C21H27N7O14P2, charge -2, SMILES NC(=O)C1=CN([C@@H]2O[C@H](COP(=O)([O-])OP(=O)([O-])OC[C@H]3O[C@@H](N4C=NC5=C4N=CN=C5N)[C@H](O)[C@@H]3O)[C@@H](O)[C@H]2O)C=CC1
- diacetyl (MNXM1467; chebi:16583), C4H6O2, charge 0, SMILES CC(=O)C(C)=O
- H(+) (MNXM1; mnx:PROTON), H, charge 1, SMILES [H+]
- butane-2,3-diol (MNXM44972; chebi:62064), C4H10O2, charge 0, SMILES CC(O)C(C)O
- NAD(+) (MNXM8; chebi:57540), C21H26N7O14P2, charge -1, SMILES NC(=O)C1=CC=C[N+]([C@@H]2O[C@H](COP(=O)([O-])OP(=O)([O-])OC[C@H]3O[C@@H](N4C=NC5=C4N=CN=C5N)[C@H](O)[C@@H]3O)[C@@H](O)[C@H]2O)=C1
EC numbers: 1.1.1.51 (3(or 17)beta-hydroxysteroid dehydrogenase)

The same reaction in each source database:
- SABIO-RK 11975: 2 NADH + 2 H+ + Dimethylglyoxal = 2 NAD+ + 2,3-Butanediol
